Pathway: CTP biosynthesis via de novo pathway
Organism: Mycobacterium sp. (strain MCS)

Class: Pyrimidine metabolism

Sub-pathway: UDP from UMP (UMPK route)
Step 1 of 1: Uridylate kinase, gene pyrH (Mmcs_2003), UniProt Q1BAH2, EC 2.7.4.22
  UMP + ATP = UDP + ADP [RHEA:24400]
  Regulation: Inhibited by UTP.
  Location: Cytoplasm
  Function: Catalyzes the reversible phosphorylation of UMP to UDP.
  Evidence for the pathway: by sequence model

Sub-pathway: CTP from UDP
Step 2 of 2: CTP synthase, gene pyrG (Mmcs_2944), UniProt Q1B7T3, EC 6.3.4.2
  UTP + L-glutamine + ATP + H2O = CTP + L-glutamate + ADP + phosphate + 2 H(+) [RHEA:26426]
  L-glutamine + H2O = L-glutamate + NH4(+) [RHEA:15889]
  UTP + NH4(+) + ATP = CTP + ADP + phosphate + 2 H(+) [RHEA:16597]
  Regulation: Allosterically activated by GTP, when glutamine is the substrate; GTP has no effect on the reaction when ammonia is the substrate. The allosteric effector GTP functions by stabilizing the protein conformation that binds the tetrahedral intermediate(s) formed during glutamine hydrolysis. Inhibited by the product CTP, via allosteric rather than competitive inhibition.
  Evidence for the pathway: by sequence model
